MAP2K5: pathway-derived functional interactions
Reactome functional interaction network. Organism: Homo sapiens.

- MAP2K5 acts on [activation, catalysis] MAPK7.
- MAP2K5 is acted on by [activation] MAP3K2.